5-Fluoromuconolactone
KEGG compound C16477

Properties
- Formula: C6H5FO4
- Exact mass: 160.0172
- Mol weight: 160.10

Reactions
- 2-Fluoro-cis,cis-muconate <=> 5-Fluoromuconolactone (R08119, EC 5.5.1.7)
- 5-Fluoromuconolactone + H2O <=> 2-Maleylacetate + Hydrofluoric acid (R08120, EC 3.1.1.45)

Pathways
- Fluorobenzoate degradation (map00364)
- Microbial metabolism in diverse environments (map01120)

Cross-references
- PubChem: 47205773
- NIKKAJI: J1.959.876D
